Relations of Homo sapiens Protein N6,N6-dimethyl-L-lysine in Recon X, through Pathway Commons
These relations were computed from reaction records, so a cited paper may support only one of the underlying steps.

Protein N6,N6-dimethyl-L-lysine is produced from S-adenosyl-L-methionine [PMID 14765126].
Protein N6,N6-dimethyl-L-lysine is used to produce Protein N6,N6,N6-trimethyl-L-lysine [PMID 14765126]; S-adenosyl-L-homocysteine [PMID 14765126].
Protein N6,N6-dimethyl-L-lysine reacts with S-adenosyl-L-methionine [PMID 14765126].